Relations of Homo sapiens MIR6893 in Comparative Toxicogenomics Database, through Pathway Commons

MIR6893 is affected by decabromodiphenyl ether [PMID 34166751].